RHEA:57416: L-asparaginyl-[protein] + H2O = L-aspartyl-[protein] + NH4(+)

Left side:
- L-asparaginyl-[protein]: GENERIC:12804; reactive part L-asparagine residue (CHEBI:50347)
- H2O [water]: CHEBI:15377; formula H2O, charge 0; SMILES O
Right side:
- L-aspartyl-[protein]: GENERIC:9867; reactive part L-aspartate residue (CHEBI:29961)
- NH4(+) [ammonium]: CHEBI:28938; formula H4N, charge 1; SMILES [NH4+]
Reaction SMILES (left to right): *N[C@@H](CC(N)=O)C(*)=O.[H]O[H]>>*N[C@@H](CC(=O)[O-])C(*)=O.[H][N+]([H])([H])[H]
Status: approved, chemically balanced.
Gene Ontology function: GO:0160260 protein asparagine deamidase activity
General form of 1 reaction(s):
- N-terminal L-asparaginyl-[protein] + H2O + H(+) = N-terminal L-aspartyl-[protein] + NH4(+) (RHEA:50676)

Enzymes curated in Swiss-Prot (7 proteins, 6 organisms):
- Homo sapiens (Human): CTPS1, CTP synthase 1 (P17812; physiological direction left-to-right; experimental; PMID:40240600)
- Human herpesvirus 1 (strain 17) (HHV-1) (Human herpes simplex virus 1): UL37, Inner tegument protein (P10221; experimental; PMID:27866900, PMID:30092200)
- Mus musculus (Mouse): Ctps1, CTP synthase 1 (P70698; physiological direction left-to-right; experimental; PMID:39719712)
- Cricetulus griseus (Chinese hamster) (Cricetulus barabensis griseus): CTPS1, CTP synthase 1 (P50547; physiological direction left-to-right; by similarity)
- Danio rerio (Zebrafish) (Brachydanio rerio): ctps1, CTP synthase 1 (Q6PEI7; physiological direction left-to-right; by similarity)
- Xenopus laevis (African clawed frog): ctps1-a, CTP synthase 1-A (Q5XHA8; physiological direction left-to-right; by similarity); ctps1-b, CTP synthase 1-B (Q7ZXP9; physiological direction left-to-right; by similarity)

Literature: PMID:27866900, PMID:40240600
